MNXR144966: Glycine-cleavage complex

Reaction: NADH + Enzyme N6-(lipoyl)lysine = Enzyme N6-(dihydrolipoyl)lysine + NAD(+)
Not balanced or not checked.
Compounds:
- NADH (MNXM10; chebi:57945), C21H27N7O14P2, charge -2, SMILES NC(=O)C1=CN([C@@H]2O[C@H](COP(=O)([O-])OP(=O)([O-])OC[C@H]3O[C@@H](N4C=NC5=C4N=CN=C5N)[C@H](O)[C@@H]3O)[C@@H](O)[C@H]2O)C=CC1
- Enzyme N6-(lipoyl)lysine (MNXM741247; chebi:80218), C8H14NOS2*, charge 0, SMILES [*]NC(=O)CCCCC1CCSS1
- Enzyme N6-(dihydrolipoyl)lysine (MNXM731214; chebi:80219), C8H16NOS2*, charge 0, SMILES [*]NC(=O)CCCCC(S)CCS
- NAD(+) (MNXM8; chebi:57540), C21H26N7O14P2, charge -1, SMILES NC(=O)C1=CC=C[N+]([C@@H]2O[C@H](COP(=O)([O-])OP(=O)([O-])OC[C@H]3O[C@@H](N4C=NC5=C4N=CN=C5N)[C@H](O)[C@@H]3O)[C@@H](O)[C@H]2O)=C1
EC numbers: 1.8.1.4 (dihydrolipoyl dehydrogenase)

The same reaction in each source database:
- BiGG GCCc (Glycine-cleavage complex): H+ + Nicotinamide adenine dinucleotide - reduced + Lipoylprotein S2X = Nicotinamide adenine dinucleotide + Dihydrolipolprotein H2S2X
- BiGG GCCcm (Glycine cleavage complex lipoylprotein mitochondrial): H+ + Lipoylprotein S2X + Nicotinamide adenine dinucleotide - reduced = Dihydrolipolprotein H2S2X + Nicotinamide adenine dinucleotide
